Pathway figure: Administered small molecules can manipulate Ss-DAF-12 signaling to suppress infection and autoinfection by S
Paper: Advances in the Molecular and Cellular Biology of Strongyloides spp. Tegegn G. Jaleta, et al. Curr Trop Med Rep. ;6(4):161-178. PMC6953981, F1
Possible Caenorhabditis elegans genes, matched automatically to the figure's text: daf-36, daf-9, din-1, daf-12

Caption: Administered small molecules can manipulate Ss-DAF-12 signaling to suppress infection and autoinfection by S. stercoralis. a Under natural conditions in nematode development, insulin-like signaling, along with TGFβ-like signaling, upregulates biosynthesis of dafachronic acids from dietary cholesterol. In C. elegans, the DAF-9 cytochrome P450 (CYP) catalyzes the final oxidative step in this biosynthetic pathway [, ]. DAF-12 signaling is conserved in parasitic nematodes, including S. stercoralis [], and previous findings indicate that the cytochrome P450 inhibitor ketoconazole can block developmental activation of infective third-stage larvae (iL3) of S. stercoralis under host-like culture conditions and that this effect is partially reversed by the DAF-12 ligand Δ7-dafachronic acid []. This finding underscores the potential of CYP function in DAF-12 signaling as a chemotherapeutic target in blocking the infectious process by S. stercoralis. b Shutdown of insulin- and TGFβ-like signaling in C. elegans downregulates dafachronic acid biosynthesis, and in its unliganded state, DAF-12 downregulates dauer formation and upregulates continuous development [, ]. Likewise, in Strongyloides spp., administration of Δ7-dafachronic acid suppresses iL3 morphogenesis and promotes formation of second-generation free-living larvae and adults [, ]. Significantly, administering Δ7-dafachronic acid orally to NSG mice undergoing autoinfection with S. stercoralis also suppresses morphogenesis of autoinfective L3 [], underscoring the potential of Ss-DAF-12 signaling as a chemotherapeutic target in potentially fatal disseminated hyperinfection in human strongyloidiasis []
